# WNT1
Organism: Homo sapiens
Protein name: Proto-oncogene Wnt-1

Ligands in cell-cell communication lists:
- CER1 (Cerberus): listed by OmniPath ligrecextra; inhibition
- DKK1 (Dickkopf-related protein 1): listed by OmniPath ligrecextra; inhibition; PMID 11448771, 17804805, 22807036
- DKK2 (Dickkopf-related protein 2): listed by OmniPath ligrecextra; inhibition
- DKK4 (Dickkopf-related protein 4): listed by OmniPath ligrecextra; inhibition
- DRAXIN (Draxin): listed by OmniPath ligrecextra; inhibition
- FRZB (Secreted frizzled-related protein 3): listed by OmniPath ligrecextra; stimulation; PMID 9326585, 23331499
- IGFBP4 (Insulin-like growth factor-binding protein 4): listed by OmniPath ligrecextra; inhibition
- NOTUM (Palmitoleoyl-protein carboxylesterase NOTUM): listed by OmniPath ligrecextra; inhibition
- PORCN (Protein-serine O-palmitoleoyltransferase porcupine): listed by OmniPath ligrecextra; stimulation; PMID 10866835
- RSPO1 (R-spondin-1): listed by OmniPath ligrecextra; stimulation; PMID 17976036
- RSPO2 (R-spondin-2): listed by OmniPath ligrecextra; stimulation; PMID 17976036
- RSPO3 (R-spondin-3): listed by OmniPath ligrecextra; stimulation; PMID 17976036
- RSPO4 (R-spondin-4): listed by OmniPath ligrecextra; stimulation
- RYK (Inactive tyrosine-protein kinase RYK): listed by HPMR (via LIANA); most lists have ligand and receptor the other way round
- SERPINF1 (Pigment epithelium-derived factor): listed by OmniPath ligrecextra; inhibition
- SFRP1 (Secreted frizzled-related protein 1): listed by OmniPath ligrecextra; stimulation; PMID 10523516, 10347172, 21071413, 23331499, 18988627
- SFRP2 (Secreted frizzled-related protein 2): listed by OmniPath ligrecextra; inhibition; PMID 10654605
- SFRP4 (Secreted frizzled-related protein 4): listed by OmniPath ligrecextra; inhibition
- SFRP5 (Secreted frizzled-related protein 5): listed by OmniPath ligrecextra; inhibition
- SOST (Sclerostin): listed by OmniPath ligrecextra; inhibition
- SOSTDC1 (Sclerostin domain-containing protein 1): listed by OmniPath ligrecextra; inhibition
- WIF1 (Wnt inhibitory factor 1): listed by OmniPath ligrecextra